Organism: Homo sapiens
Assembly: Heterodimer

Components:
ATF2 (Cyclic AMP-dependent transcription factor ATF-2, UniProt P15336), 1 copy
FOSL2 (Fos-related antigen 2, UniProt P15408), 1 copy

Evidence: physical interaction evidence used in manual assertion (ECO:0000353); intact:EBI-10891778
References: PMID 20102225, PMID 31799611, PMID 28186491, PMID 23661758

Complex: bZIP transcription factor complex, ATF2-FOSL2
Complex Portal accession: CPX-6418
Also called: FOSL2-ATF2 transcription factor complex

Transcription factor complex which binds to a specific DNA consensus sequence to regulate transcription. The DNA recognition sequence depends on the composition of the bZIP dimer with the complex either binding to the preferred region of one of the partners or to a novel bZIP cognate site.

Properties: Dimerization is mediated by the basic leucine-zipper (bZIP) 60-80 amino acid domain, consisting of a highly conserved DNA binding basic region and a more diversified leucine zipper dimerization region. The latter domain adopts an alpha helical structure where leucine, or leucine-like, side chains line up on the same side of the helix and interact with the alpha helix of the leucine zipper of the other family member to enable dimer formation. DNA binding specificity appears to be linked to low-affinity binding sites which guide transcription factors to their cognate target sites.

Gene Ontology: regulation of transcription by RNA polymerase II (GO:0006357); nucleus (GO:0005634); RNA polymerase II transcription regulatory region sequence-specific DNA binding (GO:0000977); DNA-binding transcription factor activity, RNA polymerase II-specific (GO:0000981); RNA polymerase II transcription regulator complex (GO:0090575)